Fetal kidney
Organism: Homo sapiens
Source: UniProt tissue, tissue

Members (79):
1. ACTR3C, AGR2, AGTR2, ATXN2L, B4GALNT4, BBS9, BIRC5, BIRC7, CC2D2A, CCER2, CCN6, CCR10, CDS1, CELF6, CHST12, CHST13, COL4A3, COL4A4, CUL7, DGCR2, DIRC1, DYRK1A, EDAR, FRAS1, FZD10, FZD4, FZD7, FZD8, GALNT3, GIMAP7, GLIPR1, GPC6, GPRC5A, GREB1L, HHIP, HSD11B2, IGF2BP1, IGF2BP3, IGSF1, IL17RD, KCNS1, LGALS13, LINS1, LRRC17, MARK1, MID2, MIPOL1, MSI1, NPW, OVOL1
2. PDGFB, PLXNB1, POFUT2, PRPF40B, PRSS36, RAPGEF3, RBP2, RFPL1, RFPL2, RIPPLY3, RNF43, RTRAF, SCD5, SDCBP, SDR16C5, SFRP1, SH2D3A, SLC23A1, SLC39A5, SSTR1, SULT1C2, TEKT2, TNFRSF10D, TNFRSF11B, TNFSF12, WNT2B, WNT9B, ZIM2, ZNF423